Organism: Nitratiruptor sp. (strain SB155-2)

Sub-pathway: chorismate from D-erythrose 4-phosphate and phosphoenolpyruvate
Step 2 of 7: 3-dehydroquinate synthase, gene aroB (NIS_1083), UniProt A6Q3Y3, EC 4.2.3.4
  7-phospho-2-dehydro-3-deoxy-D-arabino-heptonate = 3-dehydroquinate + phosphate [RHEA:21968]
  Cofactors: Co(2+), Zn(2+), NAD(+)
  Location: Cytoplasm
  Evidence for the pathway: by sequence model
Step 3 of 7: 3-dehydroquinate dehydratase, gene aroQ (NIS_0430), UniProt A6Q235, EC 4.2.1.10
  3-dehydroquinate = 3-dehydroshikimate + H2O [RHEA:21096]
  Function: Catalyzes a trans-dehydration via an enolate intermediate.
  Evidence for the pathway: by sequence model
Step 6 of 7: 3-phosphoshikimate 1-carboxyvinyltransferase, gene aroA (NIS_0661), UniProt A6Q2R6, EC 2.5.1.19
  3-phosphoshikimate + phosphoenolpyruvate => 5-O-(1-carboxyvinyl)-3-phosphoshikimate + phosphate [RHEA:21256]
  Location: Cytoplasm
  Function: Catalyzes the transfer of the enolpyruvyl moiety of phosphoenolpyruvate (PEP) to the 5-hydroxyl of shikimate-3-phosphate (S3P) to produce enolpyruvyl shikimate-3-phosphate and inorganic phosphate.
  Evidence for the pathway: by sequence model
Step 7 of 7: Chorismate synthase, gene aroC (NIS_0216), UniProt A6Q1H1, EC 4.2.3.5
  5-O-(1-carboxyvinyl)-3-phosphoshikimate = chorismate + phosphate [RHEA:21020]
  Cofactors: FMNH2
  Function: Catalyzes the anti-1,4-elimination of the C-3 phosphate and the C-6 proR hydrogen from 5-enolpyruvylshikimate-3-phosphate (EPSP) to yield chorismate, which is the branch point compound that serves as the starting substrate for the three terminal pathways of aromatic amino acid biosynthesis. This reaction introduces a second double bond into the aromatic ring system.
  Evidence for the pathway: by sequence model

Pathway: chorismate biosynthesis (metabolic intermediate biosynthesis) in Nitratiruptor sp. (strain SB155-2).
